Organism: Mus musculus
Source: miRTarBase
Content: experimentally tested microRNA to target interactions; genes are those of the organism named

Weak evidence from HITS-CLIP, PMID 21258322 (3):
Bri3bp, Fmo5, Mterf4

Weak evidence from HITS-CLIP, PMID 23142080 (3):
- Gpr35 (G protein-coupled receptor 35)
- Bach2 (BTB and CNC homology, basic leucine zipper transcription factor 2)
- Vezt (vezatin, adherens junctions transmembrane protein)

Weak evidence from HITS-CLIP, PMID 25083871 (2):
Sfmbt2, Thsd7a

microRNA: mmu-miR-3086-5p
